Simplified schematic diagram of insulin-like growth factor (IGF) signaling
Liver Stem Cells and Molecular Signaling Pathways in Hepatocellular Carcinoma. Krit Kitisin, et al. Gastrointest Cancer Res. 2007 Jul-Aug;1(4 Suppl 2):S13-S21. PMC2666844, F4

Simplified schematic diagram of insulin-like growth factor (IGF) signaling. IGF-I and IGF-II bind to IGF receptor (IGFR), a receptor tyrosine kinase (RTK), with high affinity resulting in phosphorylation of intracellular proteins including insulin receptor substrate (IRS). The signal is then conveyed to specific downstream effectors such as phosphatidylinositol 3-kinase (PI3K), protein kinase B (AKT/PKB), and mitogen-activated protein kinase (MAPK) pathways. These pathways play crucial roles in antiapoptosis as well as cell proliferation. Bioavailability of both IGFs is influenced by the presence of IGF binding proteins (IGFBP). New therapeutic agents such as AG1024 and gefitinib aim to block this signaling pathway at level of the receptor. Downstream targeting agents such as rapamycin, CCI-779, and RAD001 are also under investigation.
